Possible Homo sapiens genes, matched automatically to the figure's text: DKK1, DKK2, FAT4, PTEN, APC, AXIN1, MTOR, TP53, RB1, ERBB2, MAP2K4, ESR1, CCND1, INPP5D, ATM, CDKN2A

Caption: Multiple somatic alterations in components within the same pathways. a Multiple somatic alterations within the APC pathway observed in a colorectal cancer. A schematic of the signaling pathways converging on growth control of colorectal cancer patient P0027 is displayed where mutation and predicted loss of function of tumor suppressors is depicted in red. Several components excluding APC are mutated in the canonical WNT signaling pathway. b Identification of an oncogenic driver in a breast cancer. A schematic of the signaling pathways converging on growth control of breast cancer patient P0040 is displayed where mutation and predicted loss of function of tumor suppressors is depicted in red and activation of oncogenes is depicted in green. Amplification and overexpression of CCND1 is identified through the integrative approach utilized in this study. c An integrative approach identifies the PI3K pathway as potential drug target in a squamous cell carcinoma. A schematic of the signaling pathways converging on growth control of skin squamous cell carcinoma patient P0011 is displayed where mutation and predicted loss of function of tumor suppressors is depicted in red and activation of oncogenes is depicted in green. Multiple tumor suppressors in the PI3K-AKT pathway have mutations that predict loss of function (INPP5D and INPPL1). Additionally, PI3K is mutated, suggesting PI3K-AKT pathway as a possible drug target
Paper: Development and clinical application of an integrative genomic approach to personalized cancer therapy. Andrew V. Uzilov, et al. Genome Med. 2016;8:62. PMC4888213, Fig. 3
Pathway figure: Multiple somatic alterations in components within the same pathways
